# NuA4 complex
Type: complex
Organism: Homo sapiens
Identifier: SIGNOR-C459
Members: YEATS4, ACTL6A, ACTB, MBTD1, MORF4L2, VPS72, EPC2, KAT5, EP400, BRD8, EPC1, MEAF6, DMAP1, MRGBP, ING3, MORF4L1, RUVBL2, RUVBL1, TRRAP

Curated causal relations that act on it:
ACTB (Actin, cytoplasmic 1) is a component of NuA4 complex (complex).
  Evidence (PMID 14966270; Homo sapiens): NuA4 (for nucleosome acetyltransferase of H4) is a 12-subunit HAT complex responsible for acetylation of histone H4 and H2A N-terminal tails.

ACTL6A (Actin-like protein 6A) is a component of NuA4 complex (complex).
  Evidence (PMID 14966270; Homo sapiens): NuA4 (for nucleosome acetyltransferase of H4) is a 12-subunit HAT complex responsible for acetylation of histone H4 and H2A N-terminal tails.

BRD8 (Bromodomain-containing protein 8) is a component of NuA4 complex (complex).
  Evidence (PMID 14966270; Homo sapiens): NuA4 (for nucleosome acetyltransferase of H4) is a 12-subunit HAT complex responsible for acetylation of histone H4 and H2A N-terminal tails.

DMAP1 (DNA methyltransferase 1-associated protein 1) is a component of NuA4 complex (complex).
  Evidence (PMID 14966270; Homo sapiens): NuA4 (for nucleosome acetyltransferase of H4) is a 12-subunit HAT complex responsible for acetylation of histone H4 and H2A N-terminal tails.

EP400 (E1A-binding protein p400) is a component of NuA4 complex (complex).
  Evidence (PMID 14966270; Homo sapiens): NuA4 (for nucleosome acetyltransferase of H4) is a 12-subunit HAT complex responsible for acetylation of histone H4 and H2A N-terminal tails.

EPC1 (Enhancer of polycomb homolog 1) is a component of NuA4 complex (complex).
  Evidence (PMID 14966270; Homo sapiens): NuA4 (for nucleosome acetyltransferase of H4) is a 12-subunit HAT complex responsible for acetylation of histone H4 and H2A N-terminal tails.

EPC2 (Enhancer of polycomb homolog 2) is a component of NuA4 complex (complex).
  Evidence (PMID 14966270; Homo sapiens): NuA4 (for nucleosome acetyltransferase of H4) is a 12-subunit HAT complex responsible for acetylation of histone H4 and H2A N-terminal tails.

ING3 (Inhibitor of growth protein 3) is a component of NuA4 complex (complex).
  Evidence (PMID 14966270; Homo sapiens): NuA4 (for nucleosome acetyltransferase of H4) is a 12-subunit HAT complex responsible for acetylation of histone H4 and H2A N-terminal tails.

KAT5 (Histone acetyltransferase KAT5) is a component of NuA4 complex (complex).
  Evidence (PMID 14966270; Homo sapiens): NuA4 (for nucleosome acetyltransferase of H4) is a 12-subunit HAT complex responsible for acetylation of histone H4 and H2A N-terminal tails.

MBTD1 (MBT domain-containing protein 1) is a component of NuA4 complex (complex).
  Evidence (PMID 14966270; Homo sapiens): NuA4 (for nucleosome acetyltransferase of H4) is a 12-subunit HAT complex responsible for acetylation of histone H4 and H2A N-terminal tails.

MEAF6 (Chromatin modification-related protein MEAF6) is a component of NuA4 complex (complex).
  Evidence (PMID 14966270; Homo sapiens): NuA4 (for nucleosome acetyltransferase of H4) is a 12-subunit HAT complex responsible for acetylation of histone H4 and H2A N-terminal tails.

MORF4L1 (Mortality factor 4-like protein 1) is a component of NuA4 complex (complex).
  Evidence (PMID 14966270; Homo sapiens): NuA4 (for nucleosome acetyltransferase of H4) is a 12-subunit HAT complex responsible for acetylation of histone H4 and H2A N-terminal tails.

MORF4L2 (Mortality factor 4-like protein 2) is a component of NuA4 complex (complex).
  Evidence (PMID 14966270; Homo sapiens): NuA4 (for nucleosome acetyltransferase of H4) is a 12-subunit HAT complex responsible for acetylation of histone H4 and H2A N-terminal tails.

MRGBP (MRG/MORF4L-binding protein) is a component of NuA4 complex (complex).
  Evidence (PMID 14966270; Homo sapiens): NuA4 (for nucleosome acetyltransferase of H4) is a 12-subunit HAT complex responsible for acetylation of histone H4 and H2A N-terminal tails.

RUVBL1 (RuvB-like 1) is a component of NuA4 complex (complex).
  Evidence (PMID 14966270; Homo sapiens): NuA4 (for nucleosome acetyltransferase of H4) is a 12-subunit HAT complex responsible for acetylation of histone H4 and H2A N-terminal tails.

RUVBL2 (RuvB-like 2) is a component of NuA4 complex (complex).
  Evidence (PMID 14966270; Homo sapiens): NuA4 (for nucleosome acetyltransferase of H4) is a 12-subunit HAT complex responsible for acetylation of histone H4 and H2A N-terminal tails.

TRRAP (Transformation/transcription domain-associated protein) is a component of NuA4 complex (complex).
  Evidence (PMID 14966270; Homo sapiens): NuA4 (for nucleosome acetyltransferase of H4) is a 12-subunit HAT complex responsible for acetylation of histone H4 and H2A N-terminal tails.

VPS72 (Vacuolar protein sorting-associated protein 72 homolog) is a component of NuA4 complex (complex).
  Evidence (PMID 14966270; Homo sapiens): NuA4 (for nucleosome acetyltransferase of H4) is a 12-subunit HAT complex responsible for acetylation of histone H4 and H2A N-terminal tails.

YEATS4 (YEATS domain-containing protein 4) is a component of NuA4 complex (complex).
  Evidence (PMID 14966270; Homo sapiens): NuA4 (for nucleosome acetyltransferase of H4) is a 12-subunit HAT complex responsible for acetylation of histone H4 and H2A N-terminal tails.